Type: synthetic organic

Targets:
1. GABAA receptor α1 subunit [GABRA1] (allosteric modulator, inverse agonist, non-selective; human; PMID 20303942)
2. GABAA receptor α2 subunit [GABRA2] (allosteric modulator, inverse agonist, non-selective; human; PMID 20303942)
3. GABAA receptor α3 subunit [GABRA3] (allosteric modulator, inverse agonist, non-selective; human; PMID 20303942)
4. GABAA receptor α5 subunit [GABRA5] (allosteric modulator, inverse agonist, non-selective; human; PMID 20303942)

Ligand: DMCM